Organism: Homo sapiens

Regulation collected from pathway and interaction resources:
C1QA (Complement C1q subcomponent subunit A) acts on [this gene product] [CellTalkDB, Cellinker, EMBRACE, Fantom5, HPRD, ICELLNET, Ramilowski2015, connectomeDB2020, iTALK; PMID 9013976]
CD44 (CD44 antigen) acts on [this gene product] [ICELLNET; PMID 29812912]
FGF1 (Fibroblast growth factor 1) acts on [this gene product] [ICELLNET, connectomeDB2020; PMID 29812912]
PRKCA (Protein kinase C alpha type) activates [this gene product] [SIGNOR, iPTMnet; PMID 15504744]
PTK2 (Focal adhesion kinase 1) acts on [this gene product] [HPRD, PhosphoPoint; PMID 10587647]
TNK2 (Activated CDC42 kinase 1) acts on [this gene product] [HPRD, PhosphoPoint; PMID 10587647]
EGR1 (Early growth response protein 1) induces transcription of [this gene product] [Pavlidis2021; PMID 18556777]
Small molecules without a cited paper, each acts on [this gene product]: 3385, 60838 [CancerDrugsDB]
Phosphorylation at Thr2252 by PRKCA [SIGNOR; PMID 15504744]
Binding partners, no direction known: ATF7IP [HPRD, SPIKE; PMID 15231748]; LGALS3 [HINT, InnateDB; PMID 15181153, 33961781]

Intercellular roles and location: adhesion, cell adhesion, cell surface, cell surface ligand, ecm, intracellular, ligand, matrix adhesion, plasma membrane, plasma membrane transmembrane, receptor, transmembrane, transmembrane predicted

Target: CSPG4
Identifier: Q6UVK1
Protein name: Chondroitin sulfate proteoglycan 4